anoctamin-5
KEGG ortholog K19480
Symbol: ANO5, GDD1, TMEM16E

## Pathways
- Efferocytosis (map04148)

## Diseases
- Gnathodiaphyseal dysplasia (H00498)
- Limb-girdle muscular dystrophy (H00593)
- Distal myopathy (H00594)
- Miyoshi muscular dystrophy (H01965)

## Functional classification
- KEGG Orthology (KO) > Brite Hierarchies > Protein families: signaling and cellular processes > Ion channels
- Ion channels > Chloride channels > Chloride channel, calcium-activated (CaCC)

## Genes in model organisms
- Homo sapiens (human): ANO5
- Mus musculus (house mouse): Ano5
- Rattus norvegicus (rat): Ano5
- Danio rerio (zebrafish): ano5a, ano5b

## Cross-references
- GO: 0005229
- TC: 1.A.17.1.2 1.A.17.1.21

## References
- Tsutsumi S et al. The novel gene encoding a putative transmembrane protein is mutated in gnathodiaphyseal dysplasia (GDD). Am J Hum Genet 74:1255-61 (2004) doi:10.1086/421527
- Bolduc V et al. Recessive mutations in the putative calcium-activated chloride channel Anoctamin 5 cause proximal LGMD2L and distal MMD3 muscular dystrophies. Am J Hum Genet 86:213-21 (2010) doi:10.1016/j.ajhg.2009.12.013
